Reaction: a citryl-holo [citrate lyase acyl-carrier protein] = H(+) + oxaloacetate + S-acetyl-O-[2'-(5-phosphoribosyl)-3'-dephospho-CoA]-L-serine(3-) residue
Mass and charge balanced.

The same reaction in each source database:
- MetaCyc: a citryl-holo [citrate lyase acyl-carrier protein] => oxaloacetate + an acetyl-holo [citrate lyase acyl-carrier protein] + H+

Names: citryl-CoA lyase
EC numbers: 4.1.3.34 (citryl-CoA lyase)
Source identifiers: MetaCyc CITRYLY-RXN
MetaNetX MNXR115781
